Caption: The Fungiform Papilla (FP) multimodal taste, touch and temperature organ. Taste bud cells, innervated by the chorda tympani nerve, respond to tongue stimulation with chemicals. Chorda tympani fibers (thin, blue) also project into the epithelium in extragemmal, complex nerve endings that we propose respond to tongue stroking and temperature stimuli. Lingual nerve fibers (thick, purple) project to lateral FP walls, not into the taste bud, but do project into the epithelium. The lingual nerve fibers are principally committed to responding to noxious, irritant and painful lingual stimuli, not to taste chemicals or light stroking or moderate temperatures. Keratinocytes in the FP epithelium are proposed as potential response elements for lingual stimuli through non-neuronal to neuronal pathways as shown in the skin []. In Hedgehog Pathway Inhibition the taste buds are eliminated and the remaining chorda tympani fibers, including extragemmal complex endings, respond to lingual cold and tactile stroking stimuli [,,]. Overall, the FP with chorda tympani and GG innervation is a polymodal receptor organ to detect and transmit information about taste, touch and temperature from one organ, one nerve and one sensory ganglion to central circuits for eating and flavor perception.
Paper: The Fungiform Papilla Is a Complex, Multimodal, Oral Sensory Organ. Charlotte M. Mistretta, et al. Curr Opin Physiol. ;20:165-173. PMC7928430, F4
Pathway figure: Fungiform Papilla Is a Complex, Multimodal, Oral Sensory Organ
